Regulon: USA300HOU_2035 regulon
Organism: Staphylococcus aureus subsp. aureus USA300_TCH1516
Source: Abasy Atlas

Targets (17):
- USA300HOU_1112, anti protein
- USA300HOU_1113, anti protein
- Sauraur_010100004482, accessory gene regulator protein B
- Sauraur_010100004477, accessory gene regulator protein D
- Sauraur_010100004467, accessory gene regulator protein A
- Sauraur_010100004472, accessory gene regulator protein C
- USA300HOU_nc0020
- Sauraur_010100002845, antibacterial protein
- Sauraur_010100014463, hypothetical protein
- psmA1 (USA300HOU_0456), hypothetical protein
- Sauraur_010100002840, antibacterial protein
- Sauraur_010100006081, M23 family lysostaphin
- USA300HOU_2034, accessory gene regulator protein C
- USA300HOU_2035, accessory gene regulator protein A
- agrB (USA300HOU_2032), accessory gene regulator protein B
- USA300HOU_2033, accessory gene regulator protein D
- USA300HOU_0289, peptidoglycan hydrolase
